MNXR167417: reaction in the MetaNetX namespace

Reaction: (9Z)-octadecenoyl-CoA (MNXM1364155) + 1-(9Z,12Z,15Z-octadecatrienoyl)-glycerol (MNXM62049) = 1-(9Z,12Z,15Z-octadecatrienoyl)-2-(9Z-octadecenoyl)-glycerol (MNXM49671) + CoA (MNXM727276)
Mass and charge balanced.

The same reaction in each source database:
- Rhea 38135: 1-(9Z,12Z,15Z-octadecatrienoyl)-glycerol + (9Z)-octadecenoyl-CoA = 1-(9Z,12Z,15Z-octadecatrienoyl)-2-(9Z-octadecenoyl)-glycerol + CoA
